Estrone
Anolis carolinensis, Comparative Toxicogenomics Database, MeSH D004970

Estrone binds to protein:
- ESR1 (PMID 11162928)
